CircRNAs as Novel Biomarkers and Therapeutic Targets in Renal Cell Carcinoma
CircRNAs as Novel Biomarkers and Therapeutic Targets in Renal Cell Carcinoma. Yuxia Zhou, et al. Front Mol Biosci. 2022;9:833079. PMC8874010, F3

CircRNAs involve in miRNA-associated gene regulatory pathway to regulate RCC cell proliferation, apoptosis, migration, invasion, chemoresistance and metabolism. Selected samples of circRNAs and their genomic targets are exhibited for tumour progression. CircRNAs in red represent up-regulated in RCC, and circRNAs in blue represent downregulated in RCC. Nanoparticles act as delivery vehicles for siRNAs and circRNA expression vectors provide a circRNA -based therapeutic strategy for RCC. CRISPR/cas9 -mediated knockout may be applied to RCC treatment.

Possible Homo sapiens genes, matched automatically to the figure's text: ALB, MIR335, LINC00632, CDR1-AS, XRCC1, PBRM1, MET, MMP14
